Biotinidase (BTD, UniProt P43251)

Organism: Homo sapiens
EC: 3.5.1.12

Function
Catalytic release of biotin from biocytin, the product of biotin-dependent carboxylases degradation.

Reactions catalysed
Biocytin + Water => Biotin + L-Lysine